Pathway figure: Network model for CTNNB1 and related genes
Paper: Gene expression and pathway analysis of CTNNB1 in cancer and stem cells. Shihori Tanabe, et al. World J Stem Cells. 2016 Nov 26;8(11):384-395. PMC5120243, F5
Text mining of the figure suggests these Homo sapiens genes: CTTN, CARD11, DLG1, ICE1, SS18, CTNND1, IQGAP1, CTNND2, MSH3, SMARCA4, CDH1, PIK3CG, NOTCH1, RHOA, APC, CTNNA1, NR5A2, EPHA8, EPHA2, CTNNB1, NCOA2, JUP, SMAD4, MYC, CREBBP, PTPN1, GLI1, HGF, EGFR, TCF7L2, LEF1, PTCH1, ERBB2, TWIST1, GC, SNAI1, GSK3B, CCND1, SI

Caption: Network model for CTNNB1 and related genes. A: Network model for CTNNB1 and genes mutated along with CTNNB1. The networks of extracted CTNNB1 with other mutated genes plus that of extracted CTNNB1 alone are shown (cBioPortal-oriented, Stomach Adenocarcinoma)[]; B: Network model for CTNNB1 and 6 mutated genes. Wnt and LEF/TCF signaling are merged in CTNNB1 signaling (cBioPortal-oriented, Stomach Adenocarcinoma)[].
